Equation: [(3R)-hydroxybutanoate](n) + H2O = [(3R)-hydroxybutanoate](n-5) + (3R)-hydroxybutanoate pentamer + H(+)
Left side:
- [(3R)-hydroxybutanoate](n): POLYMER:14464; formula HO(C4H6O2)n, charge (-1)(0)n; polymer of CHEBI:8298
- H2O [water]: CHEBI:15377; formula H2O, charge 0; SMILES O
Right side:
- [(3R)-hydroxybutanoate](n-5): POLYMER:14522; formula HO(C4H6O2)n-5, charge (-1)(0)n-5; polymer of CHEBI:8298
- (3R)-hydroxybutanoate pentamer [(3R)-3-{[(3R)-3-{[(3R)-3-{[(3R)-3-{[(3R)-3-hydroxybutanoyl]oxy}butanoyl]oxy}butanoyl]oxy}butanoyl]oxy}butanoate]: CHEBI:140383; formula C20H31O11, charge -1; SMILES C[C@H](CC(=O)[O-])OC(=O)C[C@@H](C)OC(=O)C[C@@H](C)OC(=O)C[C@@H](C)OC(=O)C[C@@H](C)O
- H(+) [hydron]: CHEBI:15378; formula H, charge 1; SMILES [H+]
Status: approved, chemically balanced.

Enzymes curated in Swiss-Prot (1 proteins, 1 organisms):
- Ralstonia pickettii (Burkholderia pickettii): (P12625)

Literature: PMID:11217416, PMID:10506180

Enzyme classification: EC 3.1.1.75, poly(3-hydroxybutyrate) depolymerase
Cross-references: KEGG R05797
Rhea entry RHEA:56404.
